alpha-L-Fuc-(1->4)-beta-D-Glc-(1->3)-alpha-D-GalNAc-PP-Und (cpd47463) in ModelSEED biochemistry

formula C75H123NO21P2, charge -2, mass 1436.738; SMILES CC(=O)N[C@H]1[C@@H](OP(=O)([O-])OP(=O)([O-])OC/C=C(/C)CC/C=C(/C)CC/C=C(/C)CC/C=C(/C)CC/C=C(/C)CC/C=C(/C)CC/C=C(/C)CC/C=C(/C)CC/C=C(\C)CC/C=C(\C)CCC=C(C)C)O[C@H](CO)[C@H](O)[C@@H]1O[C@@H]1O[C@H](CO)[C@@H](O[C@@H]2O[C@@H](C)[C@@H](O)[C@@H](O)[C@@H]2O)[C@H](O)[C@H]1O; InChIKey HAGLKIHFERIESA-DVMMRZTGSA-L

Synonyms: alpha-L-fucopyranosyl-(1->4)-beta-D-glucopyranosyl-(1->3)-N-acetyl-alpha-D-galactosaminyl-diphospho-ditrans,octacis-undecaprenol

MetaCyc CPD-23908

Formed in:
- GDP-beta-L-fucose + beta-D-Glc-(1->3)-alpha-D-GalNAc-PP-Und <=> GDP + H+ + alpha-L-Fuc-(1->4)-beta-D-Glc-(1->3)-alpha-D-GalNAc-PP-Und (rxn60226)
Consumed in:
- GDP-4-acetamido-4,6-dideoxy-alpha-D-mannose + alpha-L-Fuc-(1->4)-beta-D-Glc-(1->3)-alpha-D-GalNAc-PP-Und <=> GDP + H+ + alpha-D-Rha4NAc-(1->3)-alpha-L-Fuc-(1->4)-beta-D-Glc-(1->3)-alpha-D-GalNAc-PP-Und (rxn59005)